Regulon: TreR regulon
Species: Bacillus pumilus SAFR-032
Database: RegPrecise 3
Biological process: Trehalose utilization
Effector: Trehalose-6-phosphate
Regulator family: GntR/Others
Regulator locus tag: BPUM_0730
Regulog: TreR - Bacillales
Regulator type: Transcription factor
Regulation mode: repressor
Size: 3 genes in 1 operons
Method: comparative genomics reconstruction; positions are relative to the first gene's start codon

Regulated operons:
Operon treP-treA-treR
  Sites: CTACATGTATATACAAATAT at -95 (score 5); AAACATGTATATACAAGTTT at -63 (score 6.8)
  treP (BPUM_0728): PTS system, trehalose-specific IIB component (EC 2.7.1.69) / PTS system, trehalose-specific IIC component (EC 2.7.1.69)
  treA (BPUM_0729): Trehalose-6-phosphate hydrolase (EC 3.2.1.93)
  treR (BPUM_0730): Trehalose operon transcriptional repressor, GntR family
